# DHX9-ADAR-vigilin-DNA-PK-Ku antigen complex

Organism: Homo sapiens

## Subunits
Double-stranded RNA-specific adenosine deaminase (ADAR, UniProt P55265), EC 3.5.4.37. Catalyzes the hydrolytic deamination of adenosine to inosine in double-stranded RNA (dsRNA) referred to as A-to-I RNA editing. This may affect gene expression and function in a number of ways that include mRNA translation by changing codons and hence the amino acid sequence of proteins; pre-mRNA splicing by altering splice site recognition sequences; RNA stability by changing sequences involved in nuclease recognition; genetic stability in the case of RNA virus genomes by changing sequences during viral RNA replication; and RNA structure-dependent activities such as microRNA production or targeting or protein-RNA interactions. Can edit both viral and cellular RNAs and can edit RNAs at multiple sites (hyper-editing) or at specific sites (site-specific editing). Its cellular RNA substrates include: bladder cancer-associated protein (BLCAP), neurotransmitter receptors for glutamate (GRIA2) and serotonin (HTR2C) and GABA receptor (GABRA3). Site-specific RNA editing of transcripts encoding these proteins results in amino acid substitutions which consequently alters their functional activities. Exhibits low-level editing at the GRIA2 Q/R site, but edits efficiently at the R/G site and HOTSPOT1. Its viral RNA substrates include: hepatitis C virus (HCV), vesicular stomatitis virus (VSV), measles virus (MV), hepatitis delta virus (HDV), and human immunodeficiency virus type 1 (HIV-1). Exhibits either a proviral (HDV, MV, VSV and HIV-1) or an antiviral effect (HCV) and this can be editing-dependent (HDV and HCV), editing-independent (VSV and MV) or both (HIV-1). Impairs HCV replication via RNA editing at multiple sites. Enhances the replication of MV, VSV and HIV-1 through an editing-independent mechanism via suppression of EIF2AK2/PKR activation and function. Stimulates both the release and infectivity of HIV-1 viral particles by an editing-dependent mechanism where it associates with viral RNAs and edits adenosines in the 5'UTR and the Rev and Tat coding sequence. Can enhance viral replication of HDV via A-to-I editing at a site designated as amber/W, thereby changing an UAG amber stop codon to an UIG tryptophan (W) codon that permits synthesis of the large delta antigen (L-HDAg) which has a key role in the assembly of viral particles. However, high levels of ADAR1 inhibit HDV replication.
ATP-dependent RNA helicase A (DHX9, UniProt Q08211), EC 3.6.4.13. Unwinds double-stranded DNA and RNA in a 3' to 5' direction. Alteration of secondary structure may subsequently influence interactions with proteins or other nucleic acids. Functions as a transcriptional activator. Component of the CRD-mediated complex that promotes MYC mRNA stability. Involved with LARP6 in the stabilization of type I collagen mRNAs for CO1A1 and CO1A2.
Vigilin (HDLBP, UniProt Q00341). Appears to play a role in cell sterol metabolism. It may function to protect cells from over-accumulation of cholesterol.
DNA-dependent protein kinase catalytic subunit (PRKDC, UniProt P78527), EC 2.7.11.1. Serine/threonine-protein kinase that acts as a molecular sensor for DNA damage. Involved in DNA nonhomologous end joining (NHEJ) required for double-strand break (DSB) repair and V(D)J recombination. Must be bound to DNA to express its catalytic properties. Promotes processing of hairpin DNA structures in V(D)J recombination by activation of the hairpin endonuclease artemis (DCLRE1C). The assembly of the DNA-PK complex at DNA ends is also required for the NHEJ ligation step. Required to protect and align broken ends of DNA. May also act as a scaffold protein to aid the localization of DNA repair proteins to the site of damage. Found at the ends of chromosomes, suggesting a further role in the maintenance of telomeric stability and the prevention of chromosomal end fusion. Also involved in modulation of transcription. Recognizes the substrate consensus sequence [ST]-Q. Phosphorylates 'Ser-139' of histone variant H2AX/H2AFX, thereby regulating DNA damage response mechanism. Phosphorylates DCLRE1C, c-Abl/ABL1, histone H1, HSPCA, c-jun/JUN, p53/TP53, PARP1, POU2F1, DHX9, SRF, XRCC1, XRCC1, XRCC4, XRCC5, XRCC6, WRN, MYC and RFA2. Can phosphorylate C1D not only in the presence of linear DNA but also in the presence of supercoiled DNA. Ability to phosphorylate TP53/p53 in the presence of supercoiled DNA is dependent on C1D
X-ray repair cross-complementing protein 5 (XRCC5, UniProt P13010), EC 3.6.4.-. Single-stranded DNA-dependent ATP-dependent helicase. Has a role in chromosome translocation. The DNA helicase II complex binds preferentially to fork-like ends of double-stranded DNA in a cell cycle-dependent manner. It works in the 3'-5' direction. Binding to DNA may be mediated by XRCC6. Involved in DNA non-homologous end joining (NHEJ) required for double-strand break repair and V(D)J recombination. The XRCC5/6 dimer acts as regulatory subunit of the DNA-dependent protein kinase complex DNA-PK by increasing the affinity of the catalytic subunit PRKDC to DNA by 100-fold. The XRCC5/6 dimer is probably involved in stabilizing broken DNA ends and bringing them together. The assembly of the DNA-PK complex to DNA ends is required for the NHEJ ligation step. In association with NAA15, the XRCC5/6 dimer binds to the osteocalcin promoter and activates osteocalcin expression. The XRCC5/6 dimer probably also acts as a 5'-deoxyribose-5-phosphate lyase (5'-dRP lyase), by catalyzing the beta-elimination of the 5' deoxyribose-5-phosphate at an abasic site near double-strand breaks. XRCC5 probably acts as the catalytic subunit of 5'-dRP activity, and allows to 'clean' the termini of abasic sites, a class of nucleotide damage commonly associated with strand breaks, before such broken ends can be joined. The XRCC5/6 dimer together with APEX1 acts as a negative regulator of transcription.
X-ray repair cross-complementing protein 6 (XRCC6, UniProt P12956), EC 3.6.4.-; 4.2.99.-. Single-stranded DNA-dependent ATP-dependent helicase. Has a role in chromosome translocation. The DNA helicase II complex binds preferentially to fork-like ends of double-stranded DNA in a cell cycle-dependent manner. It works in the 3'-5' direction. Binding to DNA may be mediated by XRCC6. Involved in DNA non-homologous end joining (NHEJ) required for double-strand break repair and V(D)J recombination. The XRCC5/6 dimer acts as regulatory subunit of the DNA-dependent protein kinase complex DNA-PK by increasing the affinity of the catalytic subunit PRKDC to DNA by 100-fold. The XRCC5/6 dimer is probably involved in stabilizing broken DNA ends and bringing them together. The assembly of the DNA-PK complex to DNA ends is required for the NHEJ ligation step. Required for osteocalcin gene expression. Probably also acts as a 5'-deoxyribose-5-phosphate lyase (5'-dRP lyase), by catalyzing the beta-elimination of the 5' deoxyribose-5-phosphate at an abasic site near double-strand breaks. 5'-dRP lyase activity allows to 'clean' the termini of abasic sites, a class of nucleotide damage commonly associated with strand breaks, before such broken ends can be joined. The XRCC5/6 dimer together with APEX1 acts as a negative regulator of transcription.